A KEGG ortholog group

Reactions catalysed
L-Alanine + Glyoxylate <=> Pyruvate + Glycine (R00369)
Glycine + 2-Oxoglutarate <=> Glyoxylate + L-Glutamate (R00372)
(R)-3-Amino-2-methylpropanoate + Pyruvate <=> 2-Methyl-3-oxopropanoate + L-Alanine (R02050)
L-Alanine + 2-Oxobutanoate <=> Pyruvate + (S)-2-Aminobutanoate (R10992)

Pathways
Alanine, aspartate and glutamate metabolism (map00250)
Glycine, serine and threonine metabolism (map00260)
Cysteine and methionine metabolism (map00270)
Valine, leucine and isoleucine degradation (map00280)
Glyoxylate and dicarboxylate metabolism (map00630)
Metabolic pathways (map01100)
Biosynthesis of secondary metabolites (map01110)
Carbon metabolism (map01200)
2-Oxocarboxylic acid metabolism (map01210)

Modules
Photorespiration (M00532)

Functional classification
KEGG Orthology (KO) > Brite Hierarchies > Protein families: metabolism > Amino acid related enzymes
Enzymes > 2. Transferases > 2.6  Transferring nitrogenous groups > 2.6.1  Transaminases > 2.6.1.40  (R)-3-amino-2-methylpropionate---pyruvate transaminase
Enzymes > 2. Transferases > 2.6  Transferring nitrogenous groups > 2.6.1  Transaminases > 2.6.1.44  alanine---glyoxylate transaminase
Amino acid related enzymes > Aminotransferase (transaminase) > Class III

The ortholog described above: alanine-glyoxylate transaminase / (R)-3-amino-2-methylpropionate-pyruvate transaminase
KEGG ortholog K00827
Symbol: AGXT2
EC: 2.6.1.44, 2.6.1.40

Genes in model organisms
Homo sapiens (human): AGXT2
Mus musculus (house mouse): Agxt2
Drosophila melanogaster (fruit fly): CG11241
Caenorhabditis elegans (nematode): T09B4.8
Arabidopsis thaliana (thale cress): AGT3, PYD4, AGT2
Rattus norvegicus (rat): Agxt2
Danio rerio (zebrafish): agxt2
Oryza sativa japonica (Japanese rice): 4331779, 4332775, 4339095

Cross-references
GO: 0008453 0047305

References
Tamaki N et al. Purification, properties, and sequencing of aminoisobutyrate aminotransferases from rat liver. Methods Enzymol 324:376-89 (2000) doi:10.1016/S0076-6879(00)24247-X
